MNXR145612: inositol-phosphate phosphatase

Reaction: 1D-myo-inositol 3-phosphate (MNXM1364686) + H2O (WATER) = inositol (MNXM727692) + phosphate (MNXM9)
Mass and charge balanced.
EC numbers: 3.1.3.25 (inositol-phosphate phosphatase)

The same reaction in each source database:
- SABIO-RK 1424: H2O + 1D-myo-Inositol 3-phosphate = Phosphate + myo-Inositol
